# Exomer complex
Organism: Schizosaccharomyces pombe 972h-
Complex Portal accession: CPX-26504

Cargo adaptor complex that mediates the trafficking of certain cargoes from the trans-Golgi network/early endosomes to the plasma membrane.

Gene Ontology: exomer complex (GO:0034044); Golgi to plasma membrane transport (GO:0006893); protein transport (GO:0015031)

Components:
- SPBC31F10.16 (Uncharacterized protein C31F10.16, UniProt P87317)
- cfr1 (Cell fusion protein cfr1, UniProt Q92357)

Evidence: physical interaction evidence used in manual assertion (ECO:0000353); intact:EBI-64039950
References: PMID 34349749, PMID 27974503